Organism: Escherichia coli O9:H4 (strain HS)

Member: Ethanolamine ammonia-lyase small subunit, gene eutC (EcHS_A2577), UniProt A8A2T8, EC 4.3.1.7
  ethanolamine = acetaldehyde + NH4(+) [RHEA:15313]
  Cofactors: adenosylcob(III)alamin
  Location: Bacterial microcompartment
  Function: Catalyzes the deamination of various vicinal amino-alcohols to oxo compounds. Allows this organism to utilize ethanolamine as the sole source of nitrogen and carbon in the presence of external vitamin B12.
  Evidence for the pathway: by sequence model

Pathway: ethanolamine degradation (amine and polyamine degradation) in Escherichia coli O9:H4 (strain HS).
